Organism: Homo sapiens
Assembly: Heterodimer

Components:
- ATF4 (Cyclic AMP-dependent transcription factor ATF-4, UniProt P18848), 1 copy
- CEBPE (CCAAT/enhancer-binding protein epsilon, UniProt Q15744), 1 copy

Evidence: physical interaction evidence used in manual assertion (ECO:0000353); intact:EBI-26586544
References: PMID 23661758, PMID 28186491, PMID 28566324

Complex: bZIP transcription factor complex, ATF4-CEBPE
Complex Portal accession: CPX-6529
Also called: ATF4-CEBPE transcription factor complex

Transcription factor complex which binds to a specific DNA consensus sequence to regulate transcription. The DNA recognition sequence depends on the composition of the bZIP dimer with the complex either binding to the preferred region of one of the partners or to a novel bZIP cognate site. ATF4 acts both as a regulator of normal cellular processes and also coordinates the general retrograde response to stress, acting downstream of the integrated stress response signaling pathways to decrease global translation.

Properties: Dimerization is mediated by the basic leucine-zipper (bZIP) 60-80 amino acid domain, consisting of a highly conserved DNA binding basic region and a more diversified leucine zipper dimerization region. The latter domain adopts an alpha helical structure where leucine, or leucine-like, side chains line up on the same side of the helix and interact with the alpha helix of the leucine zipper of the other family member to enable dimer formation. DNA binding specificity appears to be linked to low-affinity binding sites which guide transcription factors to their cognate target sites.

Gene Ontology: nucleus (GO:0005634); regulation of transcription by RNA polymerase II (GO:0006357); RNA polymerase II transcription regulatory region sequence-specific DNA binding (GO:0000977); DNA-binding transcription factor activity, RNA polymerase II-specific (GO:0000981); RNA polymerase II transcription regulator complex (GO:0090575); integrated stress response signaling (GO:0140467)